BAHD1 (bromo adjacent homology domain containing 1)
Signalling relations curated in SPIKE. Organism: Homo sapiens.

- Interacts with: TRAF2 (IP) [PMID 16189514, 16713569]; BEGAIN (Y2H) [PMID 16189514]; MEGF10 (Y2H) [PMID 17145710]; KHDRBS3 (IP) [PMID 16189514]; KRTAP4-12 (IP) [PMID 16189514, 16713569]; MDFI (IP) [PMID 16189514, 16713569]; DVL3 (IP) [PMID 16189514]; DVL2 (IP) [PMID 16189514, 16713569]